Organism: Homo sapiens

Ligands in cell-cell communication lists:
1. ACVRL1 (Activin receptor type-1-like): listed by HPMR (via LIANA); most lists have ligand and receptor the other way round
2. DCN (Decorin): listed by OmniPath ligrecextra; PMID 8093006, 7798269, 7638106, 9675033, 16189514
3. EMILIN1 (EMILIN-1): listed by OmniPath ligrecextra; inhibition; PMID 21900405, 20519943, 17934056, 2190045, 14557817, 16474430
4. FMOD (Fibromodulin): listed by OmniPath ligrecextra; inhibition; PMID 16189514, 8093006
5. FST (Follistatin): listed by OmniPath ligrecextra; stimulation
6. INHBA (Inhibin beta A chain): listed by OmniPath ligrecextra; inhibition
7. INHBB (Inhibin beta B chain): listed by OmniPath ligrecextra; inhibition
8. INHBC (Inhibin beta C chain): listed by OmniPath ligrecextra; inhibition
9. INHBE (Inhibin beta E chain): listed by OmniPath ligrecextra; inhibition
10. LEFTY1 (Left-right determination factor 1): listed by OmniPath ligrecextra; inhibition
11. LEFTY2 (Left-right determination factor 2): listed by OmniPath ligrecextra; inhibition
12. LTBP1 (Latent-transforming growth factor beta-binding protein 1): listed by OmniPath ligrecextra; stimulation; PMID 8432736, 21677751, 10930463, 12429738
13. TGFBR1 (TGF-beta receptor type-1): listed by HPMR (via LIANA); most lists have ligand and receptor the other way round
14. TGFBR2 (TGF-beta receptor type-2): listed by HPMR (via LIANA); most lists have ligand and receptor the other way round
15. THBS1 (Thrombospondin-1): listed by OmniPath ligrecextra; stimulation; PMID 8349738, 22943793, 1550960, 21900405

Receptor: TGFB1
Protein name: Transforming growth factor beta-1 proprotein